Ortholog: MFS transporter, ACS family, pantothenate transporter
KEGG ortholog K03448
Symbol: FEN2, LIZ1

Functional classification:
  KEGG Orthology (KO) > Brite Hierarchies > Protein families: signaling and cellular processes > Transporters
  Transporters > Major facilitator superfamily (MFS) > Organic acid transporters > Anion:cation symporter (ACS) family

Genes in model organisms:
  Saccharomyces cerevisiae (budding yeast): FEN2
  Schizosaccharomyces pombe (fission yeast): liz1

Cross-references:
  COG: COG2271
  GO: 0015233
  TC: 2.A.1.14.17 2.A.1.14.18

References:
  Stolz J et al. Cell division defects of Schizosaccharomyces pombe liz1- mutants are caused by defects in pantothenate uptake. Eukaryot Cell 3:406-12 (2004) doi:10.1128/EC.3.2.406-412.2004
  Stolz J and Sauer N. The fenpropimorph resistance gene FEN2 from Saccharomyces cerevisiae encodes a plasma membrane H+-pantothenate symporter. J Biol Chem 274:18747-52 (1999) doi:10.1074/jbc.274.26.18747
